L-valine biosynthesis in Solibacter usitatus (strain Ellin6076)

Class: Amino-acid biosynthesis

Sub-pathway: L-valine from pyruvate
Step 2 of 4: Ketol-acid reductoisomerase (NADP(+)), gene ilvC (Acid_0178), UniProt Q02CM4, EC 1.1.1.86
  (2R)-2,3-dihydroxy-3-methylbutanoate + NADP(+) = (2S)-2-acetolactate + NADPH + H(+) [RHEA:22068]
  (2R,3R)-2,3-dihydroxy-3-methylpentanoate + NADP(+) = (S)-2-ethyl-2-hydroxy-3-oxobutanoate + NADPH + H(+) [RHEA:13493]
  Cofactors: Mg(2+)
  Function: Involved in the biosynthesis of branched-chain amino acids (BCAA). Catalyzes an alkyl-migration followed by a ketol-acid reduction of (S)-2-acetolactate (S2AL) to yield (R)-2,3-dihydroxy-isovalerate. In the isomerase reaction, S2AL is rearranged via a Mg-dependent methyl migration to produce 3-hydroxy-3-methyl-2-ketobutyrate (HMKB). In the reductase reaction, this 2-ketoacid undergoes a metal-dependent reduction by NADPH to yield (R)-2,3-dihydroxy-isovalerate.
  Evidence for the pathway: by sequence model
